Reaction catalysed:
- nicotinamide + H2O = nicotinate + NH4(+)
Rhea reactions: nicotinamide + H2O = nicotinate + NH4(+) (RHEA:14545)
Cofactors recorded on its proteins: a divalent metal cation (1), Mn(2+) (1), Fe(2+) (1)
Pathways recorded on its proteins:
- Cofactor biosynthesis; nicotinate biosynthesis; nicotinate from nicotinamide (8)

Swiss-Prot proteins (8 in 6 organisms):
- Acinetobacter baylyi (strain ATCC 33305 / BD413 / ADP1): pncA (Q6F6U3)
- Arabidopsis thaliana (Mouse-ear cress): NIC1 (Q8S8F9), NIC2 (Q9FMX7), NIC3 (Q9FMX8)
- Escherichia coli (strain K12): pncA (P21369)
- Mycobacterium tuberculosis (strain ATCC 25618 / H37Rv): pncA (I6XD65)
- Saccharomyces cerevisiae (strain ATCC 204508 / S288c) (Baker's yeast): PNC1 (P53184)
- Schizosaccharomyces pombe (strain 972 / ATCC 24843) (Fission yeast): pnc1 (Q9USS0)

This is EC 3.5.1.19, nicotinamidase.
Other names: NAMase; Nicotine deamidase
Class: Hydrolases (EC 3.-.-.-) > Acting on carbon-nitrogen bonds, other than peptide bonds (EC 3.5.-.-) > In linear amides (EC 3.5.1.-)
